MNXR196641: reaction in the MetaNetX namespace

Reaction: geranoyl-CoA + a reduced electron-transfer flavoprotein = an oxidized electron-transfer flavoprotein + Citronellyl-CoA
Not balanced or not checked.
Compounds:
- geranoyl-CoA (MNXM1371415; chebi:57377), C31H46N7O17P3S, charge -4, SMILES CC(C)=CCC/C(C)=C/C(=O)SCCNC(=O)CCNC(=O)[C@H](O)C(C)(C)COP(=O)([O-])OP(=O)([O-])OC[C@H]1O[C@@H](N2C=NC3=C2N=CN=C3N)[C@H](O)[C@@H]1OP(=O)([O-])[O-]
- a reduced electron-transfer flavoprotein (MNXM2229; metacycM:ETF-Reduced), C13H13N4O2*, charge 0, SMILES [*]CN1C2=C(C=C(C)C(C)=C2)NC2=C1NC(=O)NC2=O
- an oxidized electron-transfer flavoprotein (MNXM53428; metacycM:ETF-Oxidized), C13H10N4O2*, charge -1, SMILES [*]CN1C2=CC(C)=C(C)C=C2N=C2C(=O)[N-]C(=O)N=C21
- Citronellyl-CoA (MNXM737410; keggC:C16464), C31H52N7O17P3S, charge 0, SMILES CC(C)=CCCC(C)CC(=O)SCCNC(=O)CCNC(=O)[C@H](O)C(C)(C)COP(=O)(O)OP(=O)(O)OC[C@H]1O[C@@H](N2C=NC3=C2N=CN=C3N)[C@H](O)[C@@H]1OP(=O)(O)O
EC numbers: 1.3.8

The same reaction in each source database:
- MetaCyc RXN-11915: citronellyll-CoA + an oxidized electron-transfer flavoprotein + H+ => cis-geranyl-CoA + a reduced electron-transfer flavoprotein
